Hypothetical scheme for the excitatory system, the inhibitory system, and the feedback mechanism of OXT-ergic neurons in the hypothalamus in the rat chronic inflammation model
Presynaptic glutamatergic transmission and feedback system of oxytocinergic neurons in the hypothalamus of a rat model of adjuvant arthritis. Teruaki Fujitani, et al. Mol Pain. 2020;16:1744806920943334. PMC7372626, F9

A hypothetical scheme for the excitatory system, the inhibitory system, and the feedback mechanism of OXT-ergic neurons in the hypothalamus in the rat chronic inflammation model. (Left) Basal transmission: OTR is present in both excitatory pre- and postsynaptic neurons in OXT-ergic neurons. (Right) Chronic inflammation pain: Chronic inflammation pain enhances synaptic excitatory and inhibitory transmissions. Activated OXT works as negative feedback excitatory system around itself via the OTR. The signaling pathway of the negative feedback system contributes to the nNOS to promote NO production. NO and GABA act as retrograde neurotransmitters causing negative feedback at the pre-or postsynaptic OXT-ergic neurons. GABA: γ-aminobutyric acid ; AMPAR: α-amino-3-hydroxy-5-methyl-4-isoxazolepropionic acid receptor ; KAR: Kainate type glutamate receptor ; NMDAR: N-methyl-D-aspartic acid receptor ; OXT: oxytocin; OTR: OXT receptor; nNOS: neuronal nitric oxide synthase; NO: nitric oxide.
